# very-long-chain acyl-CoA dehydrogenase
EC 1.3.8.9
Class: Oxidoreductases > Acting on the CH-CH group of donors > With a flavin as acceptor
Systematic name: very-long-chain acyl-CoA:electron-transfer flavoprotein 2,3-oxidoreductase
Also called: ACADVL (gene name).

Reaction
* a very-long-chain acyl-CoA + electron-transfer flavoprotein = a very-long-chain trans-2,3-dehydroacyl-CoA + reduced electron-transfer flavoprotein

Reactions in KEGG
* Palmitoyl-CoA + FAD <=> trans-Hexadec-2-enoyl-CoA + FADH2 (R01279)
* Tetradecanoyl-CoA + FAD <=> trans-Tetradec-2-enoyl-CoA + FADH2 (R03990)

Substrates
* very-long-chain acyl-CoA; electron-transfer flavoprotein

Products
* very-long-chain trans-2,3-dehydroacyl-CoA; reduced electron-transfer flavoprotein

Pathways
* Fatty acid degradation (map00071)
* Metabolic pathways (map01100)

Comment
* Contains a tightly-bound FAD cofactor. One of several enzymes that catalyse the first step in fatty acids beta-oxidation. The enzyme is most active toward long-chain acyl-CoAs such as C14, C16 and C18, but is also active with very-long-chain acyl-CoAs up to 24 carbons. It shows no activity for substrates of less than 12 carbons. Its specific activity towards palmitoyl-CoA is more than 10-fold that of the long-chain acyl-CoA dehydrogenase [1]. cf. EC 1.3.8.1, short-chain acyl-CoA dehydrogenase, EC 1.3.8.7, medium-chain acyl-CoA dehydrogenase, and EC 1.3.8.8, long-chain acyl-CoA dehydrogenase.

Orthologs
* very long chain acyl-CoA dehydrogenase (ACADVL, K09479): human ACADVL

History
* EC 1.3.8.9 created 1961 as EC 1.3.2.2, transferred 1964 to EC 1.3.99.3, part transferred 2012 to EC 1.3.8.9

References
* Izai K et al. Novel fatty acid beta-oxidation enzymes in rat liver mitochondria. I. Purification and properties of very-long-chain acyl-coenzyme A dehydrogenase. J Biol Chem 267:1027-33 (1992) PMID:1730632
* Aoyama T et al. Purification of human very-long-chain acyl-coenzyme A dehydrogenase and characterization of its deficiency in seven patients. J Clin Invest 95:2465-73 (1995) PMID:7769092
* McAndrew RP et al. Structural basis for substrate fatty acyl chain specificity: crystal structure of human very-long-chain acyl-CoA dehydrogenase. J Biol Chem 283:9435-43 (2008) PMID:18227065
